Ortholog: target of rapamycin complex subunit LST8
KEGG ortholog K08266
Symbol: MLST8, GBL

Pathways:
  Autophagy - other (map04136)
  Autophagy - yeast (map04138)
  Autophagy - animal (map04140)
  Lysosome (map04142)
  mTOR signaling pathway (map04150)
  PI3K-Akt signaling pathway (map04151)
  Integrated stress response (ISR) signaling pathway (map04156)
  Thermogenesis (map04714)

Functional classification:
  KEGG Orthology (KO) > Brite Hierarchies > Protein families: genetic information processing > Membrane trafficking
  Membrane trafficking > Autophagy > Other autophagy associated proteins > mTORC1 complex
  Membrane trafficking > Autophagy > Other autophagy associated proteins > mTORC2 complex

Genes in model organisms:
  Homo sapiens (human): MLST8
  Mus musculus (house mouse): Mlst8
  Drosophila melanogaster (fruit fly): Lst8
  Caenorhabditis elegans (nematode): mlst-8
  Saccharomyces cerevisiae (budding yeast): LST8
  Arabidopsis thaliana (thale cress): LST8-2, LST8-1
  Rattus norvegicus (rat): Mlst8
  Danio rerio (zebrafish): mlst8
  Schizosaccharomyces pombe (fission yeast): wat1
  Oryza sativa japonica (Japanese rice): LST8

Cross-references:
  COG: COG2319

References:
  Kim DH et al. GbetaL, a positive regulator of the rapamycin-sensitive pathway required for the nutrient-sensitive interaction between raptor and mTOR. Mol Cell 11:895-904 (2003) doi:10.1016/S1097-2765(03)00114-X
  Rodgers BD et al. Insulin regulation of a novel WD-40 repeat protein in adipocytes. J Endocrinol 168:325-32 (2001) doi:10.1677/joe.0.1680325
